microRNA: hsa-miR-219a-1-3p
Species: Homo sapiens
Database: miRTarBase
Content: experimentally tested microRNA to target interactions; genes are those of the organism named

Repressed targets with strong evidence (1):
- MUC4 (mucin 4, cell surface associated): Luciferase reporter assay, Western blot; PMID 24608432

Weak evidence from HITS-CLIP, PMID 19536157 (2):
USP6NL, MTMR14

Weak evidence from HITS-CLIP, PMID 23313552 (4):
- CEMIP2 (cell migration inducing hyaluronidase 2)
- ORAI2 (ORAI calcium release-activated calcium modulator 2)
- TEX261 (testis expressed 261)
- TMED2 (transmembrane p24 trafficking protein 2)

Weak evidence from HITS-CLIP, PMID 23706177 (1):
- CIITA (class II major histocompatibility complex transactivator)

Weak evidence from HITS-CLIP, PMID 27418678 (2):
ADAMTS4 NKAIN1

Weak evidence from PAR-CLIP, PMID 20371350 (7):
ACTR2, KPNA1, MRPS18B, NREP, NUFIP2, SESN3, ZWINT

Weak evidence from PAR-CLIP, PMID 21572407 (6):
- CREBBP (CREB binding lysine acetyltransferase)
- FICD (FIC domain protein adenylyltransferase)
- ZNF460 (zinc finger protein 460)
- PLD5 (phospholipase D family member 5)
- YY1 (YY1 transcription factor)
- SIPA1L2 (signal induced proliferation associated 1 like 2)

Weak evidence from PAR-CLIP, PMID 22012620 (2):
- FBXL7 (F-box and leucine rich repeat protein 7)
- KIAA0319L (KIAA0319 like)

Weak evidence from PAR-CLIP, PMID 22100165 (4):
FAM9C HES2 SNX1 TAF8

Weak evidence from PAR-CLIP, PMID 23446348 (7):
BTG3, GLRX, H2AC13, H2AX, KPNA3, RAD51, ZNF117

Weak evidence from PAR-CLIP, PMID 23592263 (14):
- BTG2 (BTG anti-proliferation factor 2)
- CCNF (cyclin F)
- CTNND1 (catenin delta 1)
- HMGB1 (high mobility group box 1)
- HSPA6 (heat shock protein family A (Hsp70) member 6)
- PIP4K2A (phosphatidylinositol-5-phosphate 4-kinase type 2 alpha)
- RIMOC1 (RAB7A interacting MON1-CCZ1 complex subunit 1)
- RPS14 (ribosomal protein S14)
- SLC36A1 (solute carrier family 36 member 1)
- SUGT1 (SGT1 assembly cochaperone of MIS12 kinetochore complex)
- TEAD1 (TEA domain transcription factor 1)
- TOR1B (torsin family 1 member B)
- VPS28 (VPS28 subunit of ESCRT-I)
- ZNF652 (zinc finger protein 652)

Weak evidence from PAR-CLIP, PMID 24398324 (6):
NCOA3, UBE2D1, STARD13, POLD3, C6orf120, CELSR3

Weak evidence from PAR-CLIP, PMID 26701625 (7):
- EREG (epiregulin)
- MYO18A (myosin XVIIIA)
- NSUN4 (NOP2/Sun RNA methyltransferase 4)
- RBM18 (RNA binding motif protein 18)
- TMEM127 (transmembrane protein 127)
- ZNF385A (zinc finger protein 385A)
- ZNF436 (zinc finger protein 436)

Weak evidence from PAR-CLIP, PMID 27292025 (6):
CARD8, GLP2R, IL6R, OTUD4, PMEPA1, STC2
